Mineralocorticoid receptor activation is crucial in the signalling pathway leading to the Anrep effect
Mineralocorticoid receptor activation is crucial in the signalling pathway leading to the Anrep effect. Claudia I Caldiz, et al. J Physiol. 2011 Dec 15;589(Pt 24):6051-6061. PMC3286685, F6

MR activation appears to be located downstream of Ang II/ET release and upstream of EGFR activation in the chain of intracellular signals leading to the SFR. Thus, EGFR transactivation does not originate from GPCR, as suggested previously by us () but from the MR to EGFR. Although our own data and those of , and appear to support the proposed intracellular signalling pathway described in our study, the data would also be consistent with both EGFR transactivation and MR being required, although acting separately.
